MIS18BP1 (Homo sapiens): relations recorded in Comparative Toxicogenomics Database
Gene-to-gene relations here were derived automatically, often by joining two papers through a shared chemical. They need not mean that one gene acts on the other.

MIS18BP1 has its expression controlled by NOG [PMID 27188386].
MIS18BP1 has its state changed by AQP7 [PMID 11972053, 32406909]; AQP9 [PMID 11972053, 19341753, 32406909]; AS3MT [PMID 28537708, 32406909]; CTSL [PMID 23968587, 32406909]; GSTO1 [PMID 16930657, 32406909]; PNP [PMID 12928150, 19248796, 32406909]; SLCO1B1 [PMID 16479312, 32406909].
MIS18BP1 is affected by Dasatinib [PMID 20579391]; Enterolactone [PMID 19167446]; FR900359 [PMID 37730182]; N-Nitrosopyrrolidine [PMID 32234424]; Resveratrol [PMID 19167446, 23557933]; acrylamide [PMID 32763439]; aflatoxin B1 [PMID 20106945]; aflatoxin M1 [PMID 30928695]; aristolochic acid A [PMID 33212167]; arsenite(3-) [PMID 32406909]; azathioprine [PMID 22623647]; benzo[a]pyrene [PMID 27901495]; benzo[a]pyrene diol epoxide I [PMID 19150397, 20018196, 20382639]; bis(2-chloroethyl) sulfide [PMID 25102026]; bisphenol A [PMID 29275510, 30816183, 32528016]; bisphenol F [PMID 31601247]; caffeine [PMID 35688186]; calcitriol [PMID 21592394]; cisplatin [PMID 25270620, 27392435]; copper(II) sulfate [PMID 19549813]; coumarin [PMID 35688186]; coumestrol [PMID 19167446]; cyclosporin A [PMID 21632981]; dicrotophos [PMID 28302478]; dorsomorphin [PMID 27188386].
MIS18BP1 is affected by fulvestrant [PMID 31601247]; geldanamycin [PMID 26705709]; ochratoxin A [PMID 30559759]; perfluorooctane-1-sulfonic acid [PMID 27153767]; phenylmercury acetate [PMID 26272509, 27188386]; propanal [PMID 26079696]; quercetin [PMID 21632981, 35688186]; sunitinib [PMID 31533062]; testosterone [PMID 21592394, 33359661]; thimerosal [PMID 27188386]; trichostatin A [PMID 26272509, 27188386]; valproic acid [PMID 23179753, 28001369, 35594946]; vorinostat [PMID 27188386].
MIS18BP1 is in a complex with G3BP1.